Metabolic pathways (links and references) (part 1 of 2)
KEGG reference pathway map01100

Modules
- Lysine biosynthesis, DAP dehydrogenase pathway, aspartate => lysine (M00526)
- Lysine biosynthesis, DAP aminotransferase pathway, aspartate => lysine (M00527)
- Steroid hormone biosynthesis, cholesterol => pregnenolone => progesterone (M00107)
- C21-Steroid hormone biosynthesis, progesterone => corticosterone/aldosterone (M00108)
- C21-Steroid hormone biosynthesis, progesterone => cortisol/cortisone (M00109)
- C19/C18-Steroid hormone biosynthesis, pregnenolone => androstenedione => estrone (M00110)
- Tocopherol/tocotorienol biosynthesis, homogentisate + phytyl/geranylgeranyl-PP => tocopherol/tocotorienol (M00112)
- Jasmonic acid biosynthesis (M00113)
- Valine/isoleucine biosynthesis, pyruvate => valine / 2-oxobutanoate => isoleucine (M00019)
- Serine biosynthesis, glycerate-3P => serine (M00020)
- Cysteine biosynthesis, serine => cysteine (M00021)
- Shikimate pathway, phosphoenolpyruvate + erythrose-4P => chorismate (M00022)
- Tryptophan biosynthesis, chorismate => tryptophan (M00023)
- Phenylalanine biosynthesis, chorismate => phenylpyruvate => phenylalanine (M00024)
- Tyrosine biosynthesis, chorismate => HPP => tyrosine (M00025)
- GABA (gamma-Aminobutyrate) shunt (M00027)
- Thyroid hormone biosynthesis, tyrosine => triiodothyronine/thyroxine (M00043)
- Riboflavin biosynthesis, plants and bacteria, GTP => riboflavin/FMN/FAD (M00125)
- Tetrahydrofolate biosynthesis, GTP => THF (M00126)
- Coenzyme M biosynthesis (M00358)
- Fumarate reductase, prokaryotes (M00150)
- Ethylene biosynthesis, methionine => ethylene (M00368)
- Methanogenesis, methanol => methane (M00356)
- Methanogenesis, acetate => methane (M00357)
- C10-C20 isoprenoid biosynthesis, bacteria (M00364)
- C10-C20 isoprenoid biosynthesis, archaea (M00365)
- C10-C20 isoprenoid biosynthesis, plants (M00366)
- C10-C20 isoprenoid biosynthesis, non-plant eukaryotes (M00367)
- Histidine biosynthesis, PRPP => histidine (M00026)
- Ornithine biosynthesis, glutamate => ornithine (M00028)
- Urea cycle (M00029)
- Glucosinolate biosynthesis, tryptophan => glucobrassicin (M00370)
- Formaldehyde assimilation, serine pathway (M00346)
- Lysine biosynthesis, AAA pathway, 2-oxoglutarate => 2-aminoadipate => lysine (M00030)
- Lysine biosynthesis, mediated by LysW, 2-aminoadipate => lysine (M00031)
- Methionine degradation (M00035)
- Thiamine biosynthesis, prokaryotes, AIR (+ DXP/tyrosine) => TMP/TPP (M00127)
- Ubiquinone biosynthesis, eukaryotes, 4-hydroxybenzoate + polyprenyl-PP => ubiquinone (M00128)
- Ascorbate biosynthesis, animals, glucose-1P => ascorbate (M00129)
- Pyrimidine degradation, uracil => beta-alanine, thymine => 3-aminoisobutanoate (M00046)
- De novo purine biosynthesis, PRPP + glutamine => IMP (M00048)
- Adenine ribonucleotide biosynthesis, IMP => ADP,ATP (M00049)
- Guanine ribonucleotide biosynthesis, IMP => GDP,GTP (M00050)
- De novo pyrimidine biosynthesis, glutamine (+ PRPP) => UMP (M00051)
- Pyrimidine ribonucleotide biosynthesis, UMP => UDP/UTP,CDP/CTP (M00052)
- Cytochrome c oxidase, cbb3-type (M00156)
- Inositol phosphate metabolism, PI=> PIP2 => Ins(1,4,5)P3 => Ins(1,3,4,5)P4 (M00130)
- Inositol phosphate metabolism, Ins(1,3,4,5)P4 => Ins(1,3,4)P3 => myo-inositol (M00131)
- Inositol phosphate metabolism, Ins(1,3,4)P3 => phytate (M00132)
- Polyamine biosynthesis, arginine => ornithine => putrescine (M00134)
- Non-phosphorylative Entner-Doudoroff pathway, gluconate/galactonate => glycerate (M00309)
- Formaldehyde assimilation, xylulose monophosphate pathway (M00344)
- Lysine degradation, lysine => saccharopine => acetoacetyl-CoA (M00032)
- Ectoine biosynthesis, aspartate => ectoine (M00033)
- Deoxyribonucleotide biosynthesis, ADP/GDP/CDP/UDP => dATP/dGTP/dCTP/dUTP (M00053)
- Methionine salvage pathway (M00034)
- Leucine degradation, leucine => acetoacetate + acetyl-CoA (M00036)
- Tyrosine biosynthesis, chorismate => arogenate => tyrosine (M00040)
- beta-Oxidation, acyl-CoA synthesis (M00086)
- Polyamine biosynthesis, arginine => agmatine => putrescine => spermidine (M00133)
- GABA biosynthesis, eukaryotes, putrescine => GABA (M00135)
- GABA biosynthesis, prokaryotes, putrescine => GABA (M00136)
- KDO2-lipid A biosynthesis, Raetz pathway, LpxL-LpxM type (M00060)
- Glucuronate degradation, glucuronate => pyruvate + glyceraldehyde-3P (M00061)
- CMP-KDO biosynthesis, ribulose-5P => CMP-KDO (M00063)
- ADP-LDmanHep biosynthesis, sedoheptulose-7P => ADP-LDmanHep (M00064)
- GPI-anchor biosynthesis, core oligosaccharide (M00065)
- Lactosylceramide biosynthesis (M00066)
- Flavanone biosynthesis, phenylalanine => naringenin (M00137)
- Flavonoid biosynthesis, naringenin => pelargonidin (M00138)
- C1-unit interconversion, prokaryotes (M00140)
- C1-unit interconversion, eukaryotes (M00141)
- NADH:ubiquinone oxidoreductase, mitochondria (M00142)
- Cytochrome bd ubiquinol oxidase (M00153)
- N-glycan precursor biosynthesis (M00055)
- O-glycan biosynthesis, mucin type core (M00056)
- Glycosaminoglycan biosynthesis, linkage tetrasaccharide (M00057)
- Glycosaminoglycan biosynthesis, chondroitin sulfate backbone (M00058)
- Glycosaminoglycan biosynthesis, heparan sulfate backbone (M00059)
- Cysteine biosynthesis, homocysteine + serine => cysteine (M00338)
- Formaldehyde assimilation, ribulose monophosphate pathway (M00345)
- Melatonin biosynthesis, animals, tryptophan => serotonin => melatonin (M00037)
- Tryptophan metabolism, tryptophan => kynurenine => 2-aminomuconate (M00038)
- Monolignol biosynthesis, phenylalanine/tyrosine => monolignol (M00039)
- Catecholamine biosynthesis, tyrosine => dopamine => noradrenaline => adrenaline (M00042)
- Tyrosine degradation, tyrosine => homogentisate (M00044)
- Histidine degradation, histidine => N-formiminoglutamate => glutamate (M00045)
- Creatine pathway (M00047)
- NADH dehydrogenase (ubiquinone) Fe-S protein/flavoprotein complex, mitochondria (M00143)
- Castasterone biosynthesis, plants, campesterol => castasterone (M00371)
- Dicarboxylate-hydroxybutyrate cycle (M00374)
- NADH:quinone oxidoreductase, prokaryotes (M00144)
- NAD(P)H:quinone oxidoreductase, chloroplasts and cyanobacteria (M00145)
- NADH dehydrogenase (ubiquinone) 1 alpha subcomplex (M00146)
- NADH dehydrogenase (ubiquinone) 1 beta subcomplex (M00147)
- Succinate dehydrogenase (ubiquinone) (M00148)
- Succinate dehydrogenase, prokaryotes (M00149)
- Citrate cycle, first carbon oxidation, oxaloacetate => 2-oxoglutarate (M00010)
- Citrate cycle, second carbon oxidation, 2-oxoglutarate => oxaloacetate (M00011)
- Glyoxylate cycle (M00012)
- Glycolysis, core module involving three-carbon compounds (M00002)
- Gluconeogenesis, oxaloacetate => fructose-6P (M00003)
- Pentose phosphate pathway (Pentose phosphate cycle) (M00004)
- PRPP biosynthesis, ribose-5P => PRPP (M00005)
- Lysine biosynthesis, 2-oxoglutarate => 2-oxoadipate (M00433)
- Pentose phosphate pathway, oxidative phase, glucose-6P => ribulose-5P (M00006)
- Glycolysis (Embden-Meyerhof pathway), glucose => pyruvate (M00001)
- Abscisic acid biosynthesis, plants, 9'-cis-neoxanthin/9-cis-violaxanthin => abscisic acid (M00372)
- Toluene degradation, anaerobic, toluene => benzoyl-CoA (M00418)
- Ascorbate biosynthesis, plants, fructose-6P => ascorbate (M00114)
- NAD biosynthesis, aspartate => quinolinate => NAD (M00115)
- Menaquinone biosynthesis, chorismate (+ polyprenyl-PP) => menaquinol (M00116)
- Ubiquinone biosynthesis, prokaryotes, chorismate (+ polyprenyl-PP) => ubiquinol (M00117)
- Glutathione biosynthesis, glutamate => glutathione (M00118)
- Pantothenate biosynthesis, valine/L-aspartate => pantothenate (M00119)
- Hydroxypropionate-hydroxybutylate cycle (M00375)
- Reductive acetyl-CoA pathway (Wood-Ljungdahl pathway) (M00377)
- Fatty acid elongation in endoplasmic reticulum (M00415)
- Lysine biosynthesis, acetyl-DAP pathway, aspartate => lysine (M00525)
- Pentose phosphate pathway, non-oxidative phase, fructose-6P => ribose-5P (M00007)
- Entner-Doudoroff pathway, glucose-6P => glyceraldehyde-3P + pyruvate (M00008)
- Citrate cycle (TCA cycle, Krebs cycle) (M00009)
- Cyanogenic glycoside biosynthesis, tyrosine => dhurrin (M00369)
- Ergocalciferol biosynthesis, FPP => ergosterol/ergocalciferol (M00102)
- Cholecalciferol biosynthesis (M00103)
- Bile acid biosynthesis, cholesterol => cholate/chenodeoxycholate (M00104)
- Conjugated bile acid biosynthesis, cholate => taurocholate/glycocholate (M00106)
- Malonate semialdehyde pathway, propanoyl-CoA => acetyl-CoA (M00013)
- Glucuronate pathway (uronate pathway) (M00014)
- Proline biosynthesis, glutamate => proline (M00015)
- Lysine biosynthesis, succinyl-DAP pathway, aspartate => lysine (M00016)
- Methionine biosynthesis, aspartate => homoserine => methionine (M00017)
- Threonine biosynthesis, aspartate => homoserine => threonine (M00018)
- Coenzyme A biosynthesis, pantothenate => CoA (M00120)
- Ethylmalonyl pathway (M00373)
- F420 biosynthesis, archaea (M00378)
- Heme biosynthesis, plants and bacteria, glutamate => heme (M00121)
- Cobalamin biosynthesis, cobyrinate a,c-diamide => cobalamin (M00122)
- Biotin biosynthesis, pimeloyl-ACP/CoA => biotin (M00123)
- Pyridoxal phosphate biosynthesis, erythrose-4P => pyridoxal-P (M00124)
- 3-Hydroxypropionate bi-cycle (M00376)
- Penicillin biosynthesis, aminoadipate + cycteine + valine => penicillin (M00672)
- Cephamycin C biosynthesis, aminoadipate + cycteine + valine => cephamycin C (M00673)
- Clavaminate biosynthesis, arginine + glyceraldehyde-3P => clavaminate (M00674)
- C5 isoprenoid biosynthesis, mevalonate pathway (M00095)
- C5 isoprenoid biosynthesis, non-mevalonate pathway (M00096)
- Lycopene biosynthesis, geranylgeranyl-PP => lycopene (M00097)
- Acylglycerol degradation (M00098)
- Sphingosine biosynthesis (M00099)
- Sphingosine degradation (M00100)
- Cholesterol biosynthesis, FPP => cholesterol (M00101)
- C4-dicarboxylic acid cycle, phosphoenolpyruvate carboxykinase type (M00170)
- C4-dicarboxylic acid cycle, NAD - malic enzyme type (M00171)
- C4-dicarboxylic acid cycle, NADP - malic enzyme type (M00172)
- Nocardicin A biosynthesis, L-pHPG + arginine + serine => nocardicin A (M00736)
- Methylaspartate cycle (M00740)
- Propanoyl-CoA metabolism, propanoyl-CoA => succinyl-CoA (M00741)
- Reductive citrate cycle (Arnon-Buchanan cycle) (M00173)
- Assimilatory sulfate reduction, sulfate => H2S (M00176)
- Ornithine biosynthesis, mediated by LysW, glutamate => ornithine (M00763)
- Type II polyketide backbone biosynthesis, acyl-CoA + malonyl-CoA => polyketide (M00778)
- Dihydrokalafungin biosynthesis, octaketide => dihydrokalafungin (M00779)
- Tetracycline/oxytetracycline biosynthesis, pretetramide => tetracycline/oxytetracycline (M00780)
- Nogalavinone/aklavinone biosynthesis, deoxynogalonate/deoxyaklanonate => nogalavinone/aklavinone (M00781)
- Mithramycin biosynthesis, 4-demethylpremithramycinone => mithramycin (M00782)
- Tetracenomycin C/8-demethyltetracenomycin C biosynthesis, tetracenomycin F2 => tetracenomycin C/8-demethyltetracenomycin C (M00783)
- Elloramycin biosynthesis, 8-demethyltetracenomycin C => elloramycin A (M00784)
- Nitrification, ammonia => nitrite (M00528)
- Denitrification, nitrate => nitrogen (M00529)
- Homoprotocatechuate degradation, homoprotocatechuate => 2-oxohept-3-enedioate (M00533)
- Naphthalene degradation, naphthalene => salicylate (M00534)
- Isoleucine biosynthesis, pyruvate => 2-oxobutanoate (M00535)
- Cumate degradation, p-cumate => 2-oxopent-4-enoate + 2-methylpropanoate (M00539)
- Benzoate degradation, cyclohexanecarboxylic acid =>pimeloyl-CoA (M00540)
- Benzoyl-CoA degradation, benzoyl-CoA => 3-hydroxypimeloyl-CoA (M00541)
- Biphenyl degradation, biphenyl => 2-oxopent-4-enoate + benzoate (M00543)
- Carbazole degradation, carbazole => 2-oxopent-4-enoate + anthranilate (M00544)
- Trans-cinnamate degradation, trans-cinnamate => acetyl-CoA (M00545)
- Purine degradation, xanthine => urea (M00546)
- Cytochrome bc1 complex respiratory unit (M00151)
- Cytochrome bc1 complex (M00152)
- Cytochrome c oxidase (M00154)
- Cytochrome c oxidase, prokaryotes (M00155)
- Benzene/toluene degradation, benzene => catechol / toluene => 3-methylcatechol (M00547)
- Benzene degradation, benzene => catechol (M00548)
- UDP-Glc biosynthesis, Glc => UDP-Glc (M00549)
- Ascorbate degradation, ascorbate => D-xylulose-5P (M00550)
- Galactonate degradation, De Ley-Doudoroff pathway, galactonate => glycerate-3P (M00552)
- Betaine biosynthesis, choline => betaine (M00555)
- Incomplete reductive citrate cycle, acetyl-CoA => oxoglutarate (M00620)
- Glycine cleavage system (M00621)
- Galacturonate degradation, fungi, galacturonate => glycerol (M00630)
- Galactose degradation, Leloir pathway, galactose => alpha-D-glucose-1P (M00632)
- Semi-phosphorylative Entner-Doudoroff pathway, gluconate/galactonate => glycerate-3P (M00633)
- Und-P-alpha-L-Ara4N biosynthesis, UDP-Glc => UDP-L-Ara4FN => Und-P-alpha-L-Ara4N (M00761)
- Erythromycin biosynthesis, propanoyl-CoA + methylmalonyl-CoA => deoxyerythronolide B => erythromycin A/B (M00774)
- Cytochrome aa3-600 menaquinol oxidase (M00416)
- Cytochrome o ubiquinol oxidase (M00417)
- Cymene degradation, p-cymene => p-cumate (M00419)
- Acetyl-CoA pathway, CO2 => acetyl-CoA (M00422)
- Assimilatory nitrate reduction, nitrate => ammonia (M00531)
- Photorespiration (M00532)
- Toluene degradation, toluene => benzoate (M00538)
- UDP-Gal biosynthesis, Gal => UDP-Gal (M00554)
- Methanogenesis, methylamine/dimethylamine/trimethylamine => methane (M00563)
- Dissimilatory nitrate reduction, nitrate => ammonia (M00530)
- Benzoate degradation, benzoate => catechol / methylbenzoate => methylcatechol (M00551)
- Sulfur oxidation, SOX system, thiosulfate => sulfate (M00595)
- 2-Oxocarboxylic acid chain extension, 2-oxoglutarate => 2-oxoadipate => 2-oxopimelate => 2-oxosuberate (M00608)
- Xylene degradation, xylene => methylbenzoate (M00537)
- Nicotinate degradation, nicotinate => fumarate (M00622)
- Terephthalate degradation, terephthalate => 3,4-dihydroxybenzoate (M00624)
- Anthranilate degradation, anthranilate => catechol (M00637)
- Sulfoglycolipids biosynthesis, ceramide/1-alkyl-2-acylglycerol => sulfatide/seminolipid (M00067)
- Glycosphingolipid biosynthesis, globo-series, LacCer => Gb4Cer (M00068)
- Glycosphingolipid biosynthesis, ganglio series, LacCer => GT3 (M00069)
- Glycosphingolipid biosynthesis, lacto-series, LacCer => Lc4Cer (M00070)
- Glycosphingolipid biosynthesis, neolacto-series, LacCer => nLc4Cer (M00071)
- N-glycosylation by oligosaccharyltransferase (M00072)
- N-glycan precursor trimming (M00073)
- N-glycan biosynthesis, high-mannose type (M00074)
- N-glycan biosynthesis, complex type (M00075)
- Dermatan sulfate degradation (M00076)
- Chondroitin sulfate degradation (M00077)
- Trehalose biosynthesis, D-glucose-1P => trehalose (M00565)
- Methanogenesis, CO2 => methane (M00567)
- Catechol ortho-cleavage, catechol => 3-oxoadipate (M00568)
- Isoleucine biosynthesis, threonine => 2-oxobutanoate => isoleucine (M00570)
- Pimeloyl-ACP biosynthesis, BioC-BioH pathway, malonyl-ACP => pimeloyl-ACP (M00572)
- Galacturonate degradation, bacteria, galacturonate => pyruvate + glyceraldehyde-3P (M00631)
- Catechol meta-cleavage, catechol => acetyl-CoA / 4-methylcatechol => propanoyl-CoA (M00569)
- Paspaline biosynthesis, geranylgeranyl-PP + indoleglycerol phosphate => paspaline (M00661)
- F-type ATPase, prokaryotes and chloroplasts (M00157)
- F-type ATPase, eukaryotes (M00158)
- V/A-type ATPase, prokaryotes (M00159)
- V-type ATPase, eukaryotes (M00160)
- Cytochrome b6f complex (M00162)
- Biotin biosynthesis, BioI pathway, long-chain-acyl-ACP => pimeloyl-ACP => biotin (M00573)
- Biotin biosynthesis, BioW pathway, pimelate => pimeloyl-CoA => biotin (M00577)
- Phosphate acetyltransferase-acetate kinase pathway, acetyl-CoA => acetate (M00579)
- Pentose phosphate pathway, archaea, fructose-6P => ribose-5P (M00580)
- Carbapenem-3-carboxylate biosynthesis, pyrroline-5-carboxylate + malonyl-CoA => carbapenem-3-carboxylate (M00675)
- Leucine biosynthesis, 2-oxoisovalerate => 2-oxoisocaproate (M00432)
- Tylosin biosynthesis, methylmalonyl-CoA + malonyl-CoA => tylactone => tylosin (M00773)
- Methane oxidation, methanotroph, methane => formaldehyde (M00174)
- Heparan sulfate degradation (M00078)
- Keratan sulfate degradation (M00079)
- Pectin degradation (M00081)
- Fatty acid biosynthesis, initiation (M00082)
- Fatty acid biosynthesis, elongation (M00083)
- Dissimilatory sulfate reduction, sulfate => H2S (M00596)
- Oleandomycin biosynthesis, malonyl-CoA + methylmalonyl-CoA => 8,8a-deoxyoleandolide => oleandomycin (M00775)
- Pikromycin/methymycin biosynthesis, methylmalonyl-CoA + malonyl-CoA => narbonolide/10-deoxymethynolide => pikromycin/methymycin (M00776)
- Avermectin biosynthesis, 2-methylbutanoyl-CoA/isobutyryl-CoA => 6,8a-Seco-6,8a-deoxy-5-oxoavermectin 1a/1b aglycone => avermectin A1a/B1a/A1b/B1b (M00777)
- Photosystem II (M00161)
- CAM (Crassulacean acid metabolism), dark (M00168)
- Pyruvate oxidation, pyruvate => acetyl-CoA (M00307)
- Semi-phosphorylative Entner-Doudoroff pathway, gluconate => glycerate-3P (M00308)
- Cysteine biosynthesis, methionine => cysteine (M00609)
- Phthalate degradation, phthalate => protocatechuate (M00623)
- Phthalate degradation, phthalate => protocatechuate (M00636)
- Fatty acid elongation in mitochondria (M00085)
- beta-Oxidation (M00087)
- Ketone body biosynthesis, acetyl-CoA => acetoacetate/3-hydroxybutyrate/acetone (M00088)
- Triacylglycerol biosynthesis (M00089)
- Phosphatidylcholine (PC) biosynthesis, choline => PC (M00090)
- Phosphatidylcholine (PC) biosynthesis, PE => PC (M00091)
- Phosphatidylethanolamine (PE) biosynthesis, ethanolamine => PE (M00092)
- Phosphatidylethanolamine (PE) biosynthesis, PA => PS => PE (M00093)
- Salicylate degradation, salicylate => gentisate (M00638)
- Ceramide biosynthesis (M00094)
- Photosystem I (M00163)
- Reductive pentose phosphate cycle (Calvin cycle) (M00165)
- CAM (Crassulacean acid metabolism), light (M00169)
- Nitrogen fixation, nitrogen => ammonia (M00175)
- Chlortetracycline biosynthesis, pretetramide => chlortetracycline (M00823)
- Neocarzinostatin naphthoate moiety biosynthesis, malonyl-CoA => 2-hydroxy-5-methyl-1-naphthoate => 2-hydroxy-7-methoxy-5-methyl-1-naphthoyl-CoA (M00830)
- C5 isoprenoid biosynthesis, mevalonate pathway, archaea (M00849)
- KDO2-lipid A biosynthesis, Raetz pathway, non-LpxL-LpxM type (M00866)
- KDO2-lipid A modification pathway (M00867)
- beta-Oxidation, peroxisome, VLCFA (M00861)
- Fatty acid biosynthesis in mitochondria, animals (M00873)
- Roseoflavin biosynthesis, FMN => roseoflavin (M00890)
- Heme biosynthesis, animals and fungi, glycine => heme (M00868)
- Fatty acid biosynthesis in mitochondria, fungi (M00874)
- 9-membered enediyne core biosynthesis, malonyl-CoA => 3-hydroxyhexadeca-4,6,8,10,12,14-hexaenoyl-ACP => 9-membered enediyne core (M00824)
- 10-membered enediyne core biosynthesis, malonyl-CoA => 3-hydroxyhexadeca-4,6,8,10,12,14-hexaenoyl-ACP => 10-membered enediyne core (M00825)
- C-1027 beta-amino acid moiety biosynthesis, tyrosine => 3-chloro-4,5-dihydroxy-beta-phenylalanyl-PCP (M00827)
- Maduropeptin beta-hydroxy acid moiety biosynthesis, tyrosine => 3-(4-hydroxyphenyl)-3-oxopropanoyl-PCP (M00828)
- 3,6-Dimethylsalicylyl-CoA biosynthesis, malonyl-CoA => 6-methylsalicylate => 3,6-dimethylsalicylyl-CoA (M00829)
- Kedarcidin 2-hydroxynaphthoate moiety biosynthesis, malonyl-CoA => 3,6,8-trihydroxy-2-naphthoate => 3-hydroxy-7,8-dimethoxy-6-isopropoxy-2-naphthoyl-CoA (M00831)
- Kedarcidin 2-aza-3-chloro-beta-tyrosine moiety biosynthesis, azatyrosine => 2-aza-3-chloro-beta-tyrosyl-PCP (M00832)
- Calicheamicin biosynthesis, calicheamicinone => calicheamicin (M00833)
- Nicotine degradation, pyridine pathway, nicotine => 2,6-dihydroxypyridine/succinate semialdehyde (M00810)
- Acarbose biosynthesis, sedoheptulopyranose-7P => acarbose (M00814)
- Rebeccamycin biosynthesis, tryptophan => rebeccamycin (M00789)
- Tetrahydrobiopterin biosynthesis, GTP => BH4 (M00842)
- L-threo-Tetrahydrobiopterin biosynthesis, GTP => L-threo-BH4 (M00843)
- Arginine biosynthesis, ornithine => arginine (M00844)
- Siroheme biosynthesis, glutamyl-tRNA => siroheme (M00846)
- Heme biosynthesis, archaea, siroheme => heme (M00847)
- Glycogen degradation, glycogen => glucose-6P (M00855)
- Cycloserine biosynthesis, arginine/serine => cycloserine (M00785)
- Fumitremorgin alkaloid biosynthesis, tryptophan + proline => fumitremorgin C/A (M00786)
- Pyrrolnitrin biosynthesis, tryptophan => pyrrolnitrin (M00790)
- dTDP-6-deoxy-D-allose biosynthesis (M00794)
- dTDP-D-mycaminose biosynthesis (M00796)
- dTDP-D-desosamine biosynthesis (M00797)
- dTDP-L-mycarose biosynthesis (M00798)
- dTDP-L-oleandrose biosynthesis (M00799)
- dTDP-L-olivose biosynthesis (M00801)
- dTDP-D-forosamine biosynthesis (M00802)
- dTDP-D-angolosamine biosynthesis (M00803)
- Pentalenolactone biosynthesis, farnesyl-PP => pentalenolactone (M00819)
- Undecylprodigiosin biosynthesis, L-proline => undecylprodigiosin (M00838)
- Tetrahydrofolate biosynthesis, mediated by ribA and trpF, GTP => THF (M00840)
- Complete nitrification, comammox, ammonia => nitrite => nitrate (M00804)
- dTDP-L-Rha biosynthesis, Glc-1P => dTDP-L-Rha (M00793)
- dTDP-L-megosamine biosynthesis (M00800)
- Kanosamine biosynthesis, glucose-6P => kanosamine (M00877)
- Lovastatin biosynthesis, malonyl-CoA => lovastatin acid (M00893)
- Staurosporine biosynthesis, tryptophan => staurosporine (M00805)
- Nicotine degradation, pyrrolidine pathway, nicotine => succinate semialdehyde (M00811)
- C-1027 benzoxazolinate moiety biosynthesis, chorismate => benzoxazolinyl-CoA (M00826)
- Calicheamicin orsellinate moiety biosynthesis, malonyl-CoA => orsellinate-ACP => 5-iodo-2,3-dimethoxyorsellinate-ACP (M00834)
- Pyocyanine biosynthesis, chorismate => pyocyanine (M00835)
- Puromycin biosynthesis, ATP => puromycin (M00889)
- Coenzyme F430 biosynthesis, sirohydrochlorin => coenzyme F430 (M00836)
- Prodigiosin biosynthesis, L-proline => prodigiosin (M00837)
- Tetrahydrofolate biosynthesis, mediated by PTPS, GTP => THF (M00841)
- Arginine biosynthesis, glutamate => acetylcitrulline => arginine (M00845)
- Aurachin biosynthesis, anthranilate => aurachin A (M00848)
